Regulon: NagR regulon
Organism: Xylella fastidiosa 9a5c
Source: RegPrecise 3
Regulator type: Transcription factor
Regulation mode: repressor
Size: 6 genes in 2 operons
Method: comparative genomics reconstruction; positions are relative to the first gene's start codon
Biological process: N-acetylglucosamine utilization
Effector: N-acetylglucosamine
Regulator family: LacI
Regulator locus tag: XF1463
Regulog: NagR - Xanthomonadales

Regulated operons:
- XF1461-nagP-nagR-nagB2-nagA. Site: GATGACAACGGTATCAAT at -298 (score 5.7). Genes: XF1461: hypothetical protein; nagP (XF1462): N-acetylglucosamine transporter, NagP; nagR (XF1463): Transcriptional regulator of N-acetylglucosamine utilization, LacI family; nagB2 (XF1464): Glucosamine-6-phosphate deaminase [isomerizing], alternative (EC 3.5.99.6); nagA (XF1465): N-acetylglucosamine-6-phosphate deacetylase (EC 3.5.1.25).
- nagK2. Site: ATTGATACCGTTGTCATC at -68 (score 5.7). Genes: nagK2 (XF1460): Predicted N-acetylglucosamine kinase, glucokinase-like (EC 2.7.1.59).
